# Hydrocephalus
Organism: Homo sapiens
Source: DisGeNet, disease

Members (98):
AKT3, AP1S2, ARSB, ARX, ASXL2, B3GALNT2, B3GLCT, B3GNT2, BLTP1, BUB1B, CC2D2A, CCDC88C, CCND2, CENPF, CEP83, CILK1, CLIC2, COL4A1, CRB2, CRPPA, DAG1, DENND5A, DHCR24, EBP, EML1, ERF, FAM20C, FANCB, FGFR1, FGFR2, FGFR3, FKRP, FKTN, FLNA, FLVCR2, FMR1, GFAP, GLI3, GMPPB, GPSM2, GUSB, HDAC6, HYDIN, HYLS1, IDS, IFT122, KIAA0586, KIF7, L1CAM, LAMB1
LARGE1, MAN2B1, MMACHC, MPDZ, MTM1, MYMK, NANS, NF1, NOTCH2, NRAS, NSD1, OFD1, OSTM1, P4HB, PIK3CA, PIK3R2, PLG, POMGNT1, POMGNT2, POMK, POMT1, POMT2, PPP2R5D, PTCH1, PTCH2, PTEN, RNASEH2A, RNF125, RPS6KA3, SEC24D, SIN3A, SKI, SNX10, STRADA, SUFU, SUMF1, TBC1D7, TBX15, TCF12, TMEM216, TTR, TWIST1, WASHC5, WDR81, WNT3, ZBTB20, ZIC2, ZIC3